125I Seed Promotes Apoptosis in Non-small Lung Cancer Cells via the p38 MAPK-MDM2-p53 Signaling Pathway
125I Seed Promotes Apoptosis in Non-small Lung Cancer Cells via the p38 MAPK-MDM2-p53 Signaling Pathway. Tao Zhang, et al. Front Oncol. 2021;11:582511. PMC8096899, F6

The signal path diagram of p38 MAPK/MDM2/p53. After treatment with 125I seed, MDM2 was downregulated, and the combination of MDM2 and p53 was reduced, which resulted in a stable transcription of p53. The p53, which has transcription activity, went into the nucleus via the activation of downstream apoptotic proteins, which eventually contributed to apoptosis.

Text mining of the figure suggests these Homo sapiens genes: CRK, MAPK14, MAPK1, AIMP2, GRAP2, AHSA1, POLDIP2, MAPK11, MAPK12, MAPK13, MDM2, TP53, TP63, TP73
